Organism: Caenorhabditis elegans

Components:
1. knl-3 (UniProt O76406)
2. kbp-2 (UniProt Q8MNT1)
3. kbp-1 (UniProt Q95QB8)
4. mis-12 (UniProt Q9N3R7)

Evidence: physical interaction evidence used in manual assertion (ECO:0000353); intact:EBI-1179641
References: PMID 17129783

Complex: Kinetochore Mis12 complex
Complex Portal accession: CPX-807
Also called: Mis12 complex; MIND complex

Required for normal chromosome alignment and segregation, kinetochore formation during mitosis, proper kinetochore microtubule attachments and for the spindle assembly checkpoint. The complex plays a role in establishing a bipolar spindle-kinetochore interaction by joining kinetochore subunits contacting DNA to those contacting microtubules. Mis12/MIND is part of a tridentate linker layer, which also contains the Ndc80 complex. Alone, the Mis12/MIND complex does not bind to microtubules, but interaction with kinetochore protein knl-1 (P34278) increases the microtubule binding affinity. knl-3 recruits knl-1 to the complex which in turn recruits the Ndc80 complex to microtubules.

Properties: Stokes radius= 48 Angstroms.

Gene Ontology: MIS12/MIND type complex (GO:0000444); nucleus (GO:0005634); attachment of spindle microtubules to kinetochore (GO:0008608); kinetochore (GO:0000776); spindle pole (GO:0000922)